Pathway: lipopolysaccharide biosynthesis
Organism: Christiangramia forsetii (strain DSM 17595 / CGMCC 1.15422 / KT0803) (Gramella forsetii)

Class: Bacterial outer membrane biogenesis

Member: 3-deoxy-manno-octulosonate cytidylyltransferase, gene kdsB (GFO_1823), UniProt A0M2E8, EC 2.7.7.38
  3-deoxy-alpha-D-manno-oct-2-ulosonate + CTP = CMP-3-deoxy-beta-D-manno-octulosonate + diphosphate [RHEA:23448]
  Location: Cytoplasm
  Evidence for the pathway: by sequence model
